MTOR Signaling (part 1 of 2)
Organism: Homo sapiens
SIGNOR pathway: SIGNOR-MSView

Causal relations, from stimulus to outcome:
MTOR (Serine/threonine-protein kinase mTOR) is a component of mTORC2 (complex).
  Evidence (PMID 25628925; Homo sapiens): Depending on their binding partners and sensitivities to rapamycin, mtor resides in at least two distinct complexes, termed mtor complex 1 (mtorc1, containing raptor, fkbp12, pras40 and mlst8) and mtor complex 2 (mtorc2, containing rictor, sin1, protor and mlst8)

INS (Insulin) down-regulates the activity of IRS1 (indirect).
  Evidence (PMID 15069075; Rattus norvegicus): The mechanism by which the phosphorylation of ser307 or ser318 inhibits irs-1 tyrosine phosphorylation is not known. Prolonged insulin-stimulation inhibits irs-1 binding to the phosphorylated npey motif in the juxta-membrane region of the irbeta -subunit.

INS increases the expression of PPARG by transcriptional regulation (indirect).
  Evidence (PMID 11279134; Mus musculus, 3T3-L1 cell): The differentiation of 3t3-l1 preadipocytes is regulated in part by a cascade of transcriptional events involving activation of the ccaat/enhancer-binding proteins (c/ebps) and peroxisome proliferator-activated receptor gamma (ppargamma) by dexamethasone (dex), 3-isobutyl-1-methylxanthine (mix), and insulin

INS up-regulates the activity of INSR by binding.
  Evidence (PMID 16956584; Cricetulus griseus): Insulin binds to the alpha subunit of the insulin receptor (IR) on the cell surface.
  Evidence (PMID 2550426; Homo sapiens): Our previous studies indicated that amino acid residues 240-250 in the cysteine-rich region of the human insulin receptor alpha-subunit constitute a site in which insulin binds.

INS up-regulates AKT (protein family) (indirect).
  Evidence (PMID 12530968; Mus musculus): The forkhead transcription factor foxo1 is regulated by insulin via akt-dependent phosphorylation and nuclear exclusion.

INS destabilizes IRS1 (indirect).
  Evidence (PMID 17360977; Homo sapiens): Research has focused on insulin receptor substrate (IRS)-1 as a locus for insulin resistance. Tyrosine phosphorylation of IRS-1 initiates insulin signaling, whereas serine/threonine phosphorylation alters the ability of IRS-1 to transduce the insulin signal. Insulin increased the phosphorylation of Ser312, Ser616, Ser636, Ser892, Ser1101, and Ser1223

INS down-regulates GSK3B (indirect).
  Evidence (PMID 8250835; Homo sapiens, muscle, skeletal muscle): The results suggest that ser-9 phosphorylation underlies the reported gsk3 beta inhibition by insulin and that gsk3 may represent a point of convergence of two major growth-factor-stimulated protein kinase cascades.

ERK1/2 (protein family: MAPK3, MAPK1) up-regulates the activity of RPS6KA1 by phosphorylation at Thr573 (AENGLLMtPCYTANF), Ser732 (RRVRKLPsTTL), Ser221 (DHEKKAYsFCGTVEY), Thr359 (DTEFTSRtPKDSPGI), Ser363 (TSRTPKDsPGIPPSA), Ser380 (HQLFRGFsFVATGLM).
  Evidence (PMID 9430688; Chlorocebus aethiops, COS cell): Several lines of evidence indicate that the mapkap-k1 isoforms are also activated by mapks in vivo via the ras-dependent protein kinase cascade that is triggered by growth factors or tumor-promoting phorbol esters, such as phorbol 12-myristate 13-acetate (pma). here we identify six sites in mapkap-k1a that become phosphorylated in transfected cos-1 cells. The inactive form of mapkap-k1a in unstimulated cells is partially phosphorylated at ser222 and ser733. Stimulation with phorbol 12-myristate 13-acetate induces the phosphorylation of thr360, ser364, thr574, and ser381 and increases the phosphorylation of ser222 and ser733.

ERK1/2 (protein family) down-regulates the activity of GSK3B by phosphorylation at Ser9 (SGRPRTTsFAESCKP).
  Evidence (PMID 28646232; Mus musculus, MEF cell): We demonstrate that insulin-mediated activation of ERK1/2 results in phosphorylation of GSK3β at S9 independently of Akt/mTORC1 activity in Tsc2 null mouse embryonic fibroblasts. In addition, we show that inhibition of ERK1/2 rescues GSK3β activity and restores protein synthesis in Tsc2 −/− MEFs to normal levels

ERK1/2 (protein family) up-regulates the activity of RPS6KB1 by phosphorylation.
  Evidence (PMID 14967450; Homo sapiens, carcinoma cell; inferred from 70% family members): Erk phosphorylates multiple cytoplasmatic and cytoskeletal proteins, including mapk-activated protein kinases and the ribosomal p70-s6 kinase

ERK1/2 (protein family) down-regulates the activity of IRS1 by phosphorylation.
  Evidence (PMID 12510059; Homo sapiens; inferred from 70% family members): Insulin also activates jnk, erk, pkc and mtor, which induce the phosphorylation of irs1 on serine residues 307, 612 and 632 and inhibit its functions. Our results indicate that the insulin-stimulated degradation of irs-1 via the phosphatidylinositol 3-kinase pathway is in part dependent upon the ser(312) phosphorylation of irs-1.

ERK1/2 (protein family) up-regulates the activity of PPARG by phosphorylation at Ser112 (AIKVEPAsPPYYSEK).
  Evidence (PMID 11733495; Homo sapiens): Moreover, the inhibition of erks 1 and 2 with a mek inhibitor, u1026, lead to an inhibition in the decay of ppargamma proteins, indicating that serine phosphorylation influences the degradation of ppargamma in fat cells.

ERK1/2 (protein family) up-regulates SREBF1 by phosphorylation at Ser117 (YPSMPAFsPGPGIKE).
  Evidence (PMID 10915800; Homo sapiens): Map kinases erk1/2 phosphorylate sterol regulatory element-binding protein (srebp)-1a at serine 117 in vitro. mutation of serine 117 to alanine abolished erk2-mediated phosphorylation in vitro and the map kinase-related transcriptional activation of srebp-1a by insulin and platelet-derived growth factor in vivo.

ERK1/2 (protein family) up-regulates the activity of RPTOR by phosphorylation at Ser863 (LTQSAPAsPTNKGVH); target in mTORC1.
  Evidence (PMID 21071439; Homo sapiens): We found three proline-directed residues within raptor, ser(8), ser(696), and ser(863), which are directly phosphorylated by erk1/2. Expression of phosphorylation-deficient alleles of raptor revealed that phosphorylation of these sites by erk1/2 normally promotes mtorc1 activity and signaling to downstream substrates, such as 4e-bp1.

ERK1/2 (protein family) increases the expression of PPARG by phosphorylation.
  Evidence (PMID 12270934; Mus musculus, 3T3-L1 cell): Our results suggest that activation of the MEK/ERK signaling pathway during the initial 12 h of adipogenesis enhances the activity of factors that regulate both C/EBPalpha and PPARgamma expression.

AminoAcids (stimulus) up-regulates LAMTOR (complex) (indirect); target in mTORC1.
  Evidence (PMID 20381137; Homo sapiens, HEK-293 cell): The trimeric Ragulator complex, which comprises the p18, p14, and MP1 proteins, anchors the Rag GTPases to the lysosome, and, like the Rags, is necessary for mTORC1 activation by amino acids

INSR (Insulin receptor) up-regulates the activity of IRS1 by phosphorylation at Tyr612 (TLHTDDGyMPMSPGV), Tyr632 (GRKGSGDyMPMSPKS), Tyr989 (VPSSRGDyMTMQMSC), Tyr896 (EPKSPGEyVNIEFGS), Tyr941 (EETGTEEyMKMDLGP), Tyr465 (GEEELSNyICMGGKG), Tyr1229 (SSEDLSAyASISFQK).
  Evidence (PMID 7651388; Cricetulus griseus, CHO cell): Therefore, during insulin stimulation irs-1 undergoes tyrosine phosphorylation, and a portion of tyrosine phosphorylated irs-1 associated with the insulin receptor. The insulin receptor substrate-1 (irs-1) is rapidly phosphorylated on several tyrosine residues by the activated insulin receptor. Insulin signals are mediated through tyrosine phosphorylation of specific proteins such as insulin receptor substrate 1 (irs-1) and shc by the activated insulin receptor (ir).
  Evidence (PMID 11416002; Rattus norvegicus): All known IRS proteins contain multiple YXXM motifs that upon phosphorylation by activated insulin re- ceptors Tyr(612) and Tyr(632) in human insulin receptor substrate-1 are important for full activation of insulin-stimulated phosphatidylinositol 3-kinase activity and translocation of GLUT4 in adipose cells
  Evidence (PMID 7651388; Rattus norvegicus, adipocyte): All known IRS proteins contain multiple YXXM motifs that upon phosphorylation by activated insulin receptors A previous study using phosphopeptides suggested that tyrosine-phosphorylated YXXM motifs at positions 608 and 939 in rat IRS-1 bind with high affinity to SH2 domains of p85, and motifs at positions 460 and 987 bind with lower affinity (10).
  Evidence (PMID 12220227; Homo sapiens): Here we show that stimulation by insulin of freshly isolated primary adipocytes resulted in the expected rapid tyrosine phosphorylation of the insulin receptor, IRS-1 and IRS-3. Inhibition of PI 3-kinase enhanced the insulin-stimulated phosphorylation of IRS-1 on (i) Tyr(612) and Tyr(941) (p85 binding sites), concomitant with an increased association of the p85 subunit of PI 3-kinase; (ii) Tyr(896) (a Grb2 binding site); and (iii) Tyr(1229) (an SHP-2 binding site), although little or no binding of SHP-2 to IRS-1 was detectable under any conditions.

INSR up-regulates the activity of INSR by phosphorylation at Tyr1190 (DIYETDYyRKGGKGL), Tyr1361 (SYEEHIPyTHMNGGK), Tyr1185 (FGMTRDIyETDYYRK), Tyr1189 (RDIYETDyYRKGGKG), Tyr992 (DGPLGPLyASSNPEY), Tyr1355 (SLGFKRSyEEHIPYT), Tyr999 (YASSNPEyLSASDVF), Tyr1011 (DVFPCSVyVPDEWEV).
  Evidence (PMID 2449432; in vitro): We identified the major autophosphorylation sites in the insulin receptor and correlated their phosphorylation with the phosphotransferase activity of the receptor on synthetic peptides. We conclude that 1) autophosphorylation of the insulin receptor begins by phosphorylation of Tyr-1146 and either Tyr-1150 or Tyr-1151;
  Evidence (PMID 3166375; in vitro): This approach revealed that insulin stimulates autophosphorylation of the insulin-receptor beta-subunit in vitro on at least seven tyrosine residues distributed among three distinct domainsAt least two further tyrosine residues appeared to be phosphorylated after those in domains 2 and 3. These residues probably residue within a domain lying in close proximity to the inner face of the plasma membrane containing tyrosines 953, 960 and 972

INSR down-regulates the activity of PTEN by phosphorylation at Tyr27 (GFDLDLTyIYPNIIA), Tyr174 (TIPSQRRyVYYYSYL).
  Evidence (PMID 23995781; in vitro): Our results show that the kinase region of IRβ subunit physically binds to PTEN and phosphorylates on Y27 and Y174. In the current study, we discovered that IR also downregulates PTEN through tyrosine phosphorylation and suggest that Y27 and 174 are the two key tyrosines.

INSR up-regulates the activity of PIK3R1 by phosphorylation at Tyr607 (NENTEDQySLVEDDE), Tyr368 (STKMHGDyTLTLRKG), Tyr580 (LRKTRDQyLMWLTQK).
  Evidence (PMID 8385099; Chlorocebus aethiops): The alpha-type 85-kDa subunit of phosphatidylinositol 3-kinase is phosphorylated at tyrosines 368, 580, and 607 by the insulin receptor.

RPS6KB1 (Ribosomal protein S6 kinase beta-1) down-regulates the activity of IRS1 by phosphorylation at Ser270 (EFRPRSKsQSSSNCS), Ser639 (YMPMSPKsVSAPQQI), Ser307 (TRRSRTEsITATSPA), Ser1101 (GCRRRHSsETFSSTP), Ser527 (RFRKRTHsAGTSPTI), Ser636 (SGDYMPMsPKSVSAP).
  Evidence (PMID 9312143; Homo sapiens, ovary, myotube, brain): Turnover of the active fraction of irs1 involves raptor-mtor- and s6k1-dependent serine phosphorylation in cell culture models of tuberous sclerosiss6k1 phosphorylates irs1 in vitro on multiple residues showing strong preference for rxrxxs/t over s/t,p sites.
  Evidence (PMID 15306821; Mus musculus): Nevertheless, s6k1-deficient mice remain sensitive to insulin owing to the apparent loss of a negative feedback loop from s6k1 to insulin receptor substrate 1 (irs1), which blunts s307 and s636/s639 phosphorylation; thus under conditions of nutrient satiation s6k1 negatively regulatesinsulin.
  Evidence (PMID 15306821; Mus musculus): Nevertheless, s6k1-deficient mice remain sensitive to insulin owing to the apparent loss of a negative feedback loop from s6k1 to insulin receptor substrate 1 (irs1), which blunts s307 and s636/s639 phosphorylation; thus under conditions of nutrient satiation s6k1 negatively regulates insulin.
  Evidence (PMID 16914728; Homo sapiens, HEK-293 cell): Turnover of the active fraction of irs1 involves raptor-mtor- and s6k1-dependent serine phosphorylation in cell culture models of tuberous sclerosiss6k1 phosphorylates irs1 in vitro on multiple residues showing strong preference for rxrxxs/t over s/t,p sites.

RPS6KB1 destabilizes IRS1 by phosphorylation at Ser527 (RFRKRTHsAGTSPTI), Ser639 (YMPMSPKsVSAPQQI).
  Evidence (PMID 18498745; Mus musculus, MEF cell): In this report, we identified insulin receptor substrate 1 (IRS-1), a critical mediator of the insulin/insulin-like growth factor 1 signaling, as a proteolytic target of the CUL7 E3 ligase in a manner that depends on mammalian target of rapamycin and the p70 S6 kinase activities.Elimination of phosphorylation at S307/S312/S527/S636/S639 renders V5-IRS-1 partially resistant to degradation by Fbw8

RPS6KB1 up-regulates SREBF1 (indirect).
  Evidence (PMID 20670887; Mus musculus, MEF cell): We find that srebp1 and 2 promote proliferation downstream of mtorc1, and the activation of these transcription factors is mediated by s6k1.

RPS6KB1 up-regulates the activity of SREBF1 by phosphorylation.
  Evidence (PMID 33240877; Homo sapiens): Besides promoting protein synthesis, S6K1 also phosphorylates and activates sterol regulatory element binding protein 1 and 2 (SREBP and SREBP2), which promotes de novo lipid synthesis that is critical for cell growth and proliferation. Besides promoting protein synthesis, S6K1 also phosphorylates and activates sterol regulatory element-binding protein 1 and 2 (SREBP and SREBP2), which promotes de novo lipid synthesis that is critical for cell growth and proliferation ( xref ).

RPS6KB1 up-regulates the activity of RPS6 by phosphorylation at Ser236 (AKRRRLSsLRASTSK), Ser235 (IAKRRRLsSLRASTS).
  Evidence (PMID 15809305; Mus musculus): A knockin mouse carrying mutations at all phosphorylation sites in the primary s6k substrate, ribosomal protein s6 (rps6), has provided insight into the physiological role of this protein phosphorylation event. Of the many known substrates of s6k1, it is rps6 that has been shown to be directly involved, via its phosphorylation, in controlling cell size.

RPS6KB1 down-regulates the activity of MTOR by phosphorylation at Thr2446 (NKRSRTRtDSYSAGQ).
  Evidence (PMID 15905173; Homo sapiens): Importantly, phosphorylation of mTOR by S6K1 occurs at threonine 2446/serine 2448. This region has been shown previously to be part of a regulatory repressor domain. These sites are also constitutively phosphorylated in the breast cancer cell line MCF7 carrying an amplification of the S6K1 geneit has been proposed that other inputs, in addition to phosphorylation of Thr-2446/Ser-2448 by S6K1, are part of the mechanism involved in inhibiting this repressor domain

RPS6KB1 down-regulates the activity of PDPK1 by phosphorylation at Ser549 (VWRQRYQsHPDAAVQ).
  Evidence (PMID 35318320; Homo sapiens): Here we report that ribosomal protein S6 kinase beta 1 (S6K1), a member of AGC kinases and downstream target of mechanistic target of rapamycin complex 1 (mTORC1), directly phosphorylates PDK1 at its pleckstrin homology (PH) domain, and impairs PDK1 interaction with and activation of AKT.

IRS1 (Insulin receptor substrate 1) up-regulates the activity of PIK3CA by binding.
  Evidence (PMID 20966354; Homo sapiens): Irs proteins are capable of both regulating and activating pi3k, depending on the cell of origin.

IRS1 up-regulates the activity of PIK3R1 by binding.
  Evidence (PMID 21798082; Rattus norvegicus, skeletal muscle): Phosphorylated irs then acts as docking site to recruit and activate phosphatidylinositol-3-kinase (pi3k) which phosphorylates membrane phospholipids, generating phosphoinositide-3,4,5-triphosphate (pip3) from phosphoinositide-4,5-biphosphate (pip2).

SREBF1 (Sterol regulatory element-binding protein 1) up-regulates the activity of PPARG (indirect).
  Evidence (PMID 9539737; Mus musculus): Finally, we demonstrate directly that cells expressing ADD1/SREBP1 produce and secrete lipid molecule(s) that bind directly to PPARgamma, displacing the binding of radioactive thiazolidinedione ligands

SREBF1 up-regulates Lipogenesis (phenotype) (indirect).
  Evidence (PMID 15589694; Mus musculus): In vivo studies using transgenic and knockout mice suggest that SREBP-1c is involved in FA synthesis and insulin induced glucose metabolism (particularly in lipogenesis),

PPARG (Peroxisome proliferator-activated receptor gamma) down-regulates the activity of PTEN.
  Evidence (PMID 23128507; Homo sapiens; PAX8-PPARγ fusion protein): The PAX8-PPARγ rearrangement leads to strong induction of the PPARγ protein and the consequent abrogation of the normal PPARγ function. PPARγ overexpression abolishes the PTEN-inhibitory effect on immunoactive AKT, which in turn induces the PI3K signaling pathway.

PPARG increases the expression of PPARGC1A by transcriptional regulation.
  Evidence (PMID 32991581; Mus musculus, C2C12 cell; brain): NFIA binds to and activates the brown-fat-specific enhancers even before differentiation and later facilitates the binding of PPARgamma NFIA has at least three functions on the transcriptional regulation of brown fat [2]. First, NFIA activates adipogenesis per se, through activating the transcription of Pparg, which encodes PPARgamma. Second, NFIA also activates the brown-fat-specific gene expression (such as Ucp1 and Ppargc1a) independent of the degree of adipocyte differentiation, through facilitating the binding of PPARgamma to the brown-fat-specific enhancers. Third, NFIA represses myogenesis through suppression of myogenic transcription factors such as Myod1 as well as Myog,

GSK3B (Glycogen synthase kinase-3 beta) destabilizes SREBF1 by phosphorylation at Ser434 (PPPSDAGsPFQSSPL), Thr426 (TEVEDTLtPPPSDAG), Ser430 (DTLTPPPsDAGSPFQ).
  Evidence (PMID 19126544; Homo sapiens, HEK-293 cell): Importantly, we demonstrate that the mature form of endogenous SREBP1 is phosphorylated on Ser-434. Glycogen synthase kinase-3 phosphorylates Ser-434, and the phosphorylation of this residue is attenuated in response to insulin signaling. Interestingly, phosphorylation of Ser-434 promotes the glycogen synthase kinase-3-dependent phosphorylation of Thr-426 and Ser-430 and destabilizes SREBP1.
  Evidence (PMID 16825193; Homo sapiens, HeLa cell): The transcription factor SREBP1 is degraded by the ubiquitin-proteasome system following phosphorylation of Thr426 and Ser430 in its phosphodegron. We now demonstrate that the glycogen synthase kinase (GSK)-3beta-dependent phosphorylation of these residues in SREBP1 is enhanced in response to specific DNA binding

GSK3B destabilizes IRS1 by phosphorylation.
  Evidence (PMID 20466847; Homo sapiens): HG activates GSK3beta, which phosphorylates IRS1 at serine 332, leading to the ubiquitination and proteasome mediated degradation of IRS1.

GSK3B up-regulates the activity of GSK3B by phosphorylation at Tyr216 (RGEPNVSyICSRYYR).
  Evidence (PMID 14570592; Homo sapiens, HEK-293 cell): However, in the present study, we clearly demonstrate that GSK3_ is capable of catalysing the autophosphorylation of Tyr216 in vitro.
  Evidence (PMID 20331603; Homo sapiens): Phosphorylation of the residue Tyrosine in 216 position results in the constitutive activity of GSK-3beta and believed to be important target for signal transduction.

GSK3B down-regulates the activity of EIF4EBP1 by phosphorylation at Thr46 (GGTLFSTtPGGTRII), Thr37 (PPGDYSTtPGGTLFS).
  Evidence (PMID 23584478; Homo sapiens): Glycogen synthase kinase-3_ positively regulates protein synthesis and cell proliferation through the regulation of translation initiation factor 4E-binding protein 1We found that GSK-3_ phosphorylates and inactivates 4E-BP1, thereby increasing eIF4E-dependent protein synthesis.
  Evidence (PMID 18701453; Homo sapiens, kidney): We found that gsk-3Beta phosphorylates and inactivates 4e-bp1, thereby increasing eif4e-dependent protein synthesis. upon stimulation, 4e-bp1 is phosphorylated on several threonine and serine residues, including thr-37/46 (36). This results in dissolution of the complex, freeing eif4e to bind with mrna cap to promote translation initiation.

GSK3B down-regulates the activity of PTEN by phosphorylation at Thr366 (ASSSTSVtPDVSDNE).
  Evidence (PMID 16107342; Homo sapiens): Gsk3beta Phosphorylates pten at thr-366 in intact cells phosphorylation of pten at thr-366 reduces the activity of pten in cells

GSK3B down-regulates Protein_synthesis (phenotype) (indirect).
  Evidence (PMID 15829723; Homo sapiens, skeletal muscle): GSK-3beta is a serine/threonine kinase that can block translation that is initiated by eukaryotic initiation factor-2B (24) and may thereby reduce protein synthesis.

GSK3B down-regulates the quantity of PPARGC1A by phosphorylation.
  Evidence (PMID 25118933; Homo sapiens): GSK3β is an important serine/threonine kinase to regulate PPARγ coactivator-1α degradation. , GSK3β reduces PPARγ coactivator-1α levels by phosphorylating PPARγ coactivator-1α and subsequently stimulating PPARγ coactivator-1α degradation by the ubiquitin-proteasomal system. Within them, GSK3beta, which can phosphorylate PGC-1alpha and promote its ubiquitin mediated degradation , , was upregulated significantly in mnd2 mouse brain and spinal cord compared with that in wide-type mice (XREF_FIG).

RPS6KA1 (Ribosomal protein S6 kinase alpha-1) destabilizes IRS1 by phosphorylation.
  Evidence (PMID 21798082; Homo sapiens, skeletal muscle): Negative feedback involves s6k, which inactivates irs by phosphorylation at multiple sites, thus inducing its degradation and altered cell localization.

RPS6KA1 up-regulates RPTOR by phosphorylation at Ser721 (TPRLRSVsSYGNIRA), Ser722 (PRLRSVSsYGNIRAV), Ser719 (PCTPRLRsVSSYGNI); target in mTORC1.
  Evidence (PMID 18722121; Homo sapiens): Ser719, ser721, and ser722 are the predominant rsk-dependent phosphorylation sites in raptor raptor phosphorylation regulates mtorc1 activity

RPS6KA1 up-regulates the activity of RPS6KA1 by phosphorylation at Ser221 (DHEKKAYsFCGTVEY).
  Evidence (PMID 20048145; Homo sapiens, HEK-293 cell): Herein, we demonstrate that the n-terminal kinase domain (ntk) of rsk1 is necessary for interactions with pkarialpha. Substitution of the activation loop phosphorylation site (ser-221) in the ntk with the negatively charged asp residue abrogated the association between rsk1 and pkarialpha.

RPS6KA1 down-regulates GSK3B by phosphorylation at Ser9 (SGRPRTTsFAESCKP).
  Evidence (PMID 11584304; Homo sapiens): S6k then phosphorylates the same serine residue on gsk3 that is targeted by pkb/akt (fig. 1), thereby inhibiting its activity.

RPS6KA1 up-regulates RPS6 by phosphorylation at Ser235 (IAKRRRLsSLRASTS), Ser236 (AKRRRLSsLRASTSK), Ser244 (LRASTSKsESSQK), Ser240 (RLSSLRAsTSKSESS).
  Evidence (PMID 17360704; Homo sapiens): We demonstrate that while ribosomal s6 kinase 1 (s6k1) phosphorylates rps6 at all sites, rsk exclusively phosphorylates rps6 at ser(235/236) in vitro and in vivo using an mtor-independent mechanism.
  Evidence (PMID 21233202; Homo sapiens): In response to mitogenic stimuli, rps6 undergoes ordered c-terminal phosphorylation by p70 s6 kinases and p90 ribosomal s6 kinases on four conserved ser residues (ser-235, ser-236, ser-240, and ser-244) whose modification potentiates rps6 cap binding activity

RPS6KA1 down-regulates the activity of TSC (complex) by phosphorylation.
  Evidence (PMID 15342917; Homo sapiens, HEK-293 cell): The mitogen-activated protein kinase (mapk)-activated kinase, p90 ribosomal s6 kinase (rsk) 1, was found to interact with and phosphorylate tuberin at a regulatory site, ser-1798, located at the evolutionarily conserved c terminus of tuberin. Rsk1 phosphorylation of ser-1798 inhibits the tumor suppressor function of the tuberin/hamartin complex, resulting in increased mtor signaling to s6k1

LAMTOR (complex: LAMTOR5, LAMTOR4, LAMTOR1, LAMTOR3, LAMTOR2) up-regulates the activity of RAGAC (complex) by relocalization; target in mTORC1.
  Evidence (PMID 20381137; Homo sapiens, HEK-293 cell): We identify the trimeric Ragulator protein complex as a new component of the mTORC1 pathway that interacts with the Rag GTPases, is essential for localizing them and mTORC1 to the lysosomal surface, and is necessary for the activation of the mTORC1 pathway by amino acids.

AKT (protein family: AKT1, AKT2, AKT3) down-regulates the activity of GSK3B by phosphorylation at Ser9 (SGRPRTTsFAESCKP).
  Evidence (PMID 16293724; Homo sapiens, HEK-293T cell): Free Gbg subunits liberated upon Gas activation,directly stimulate the activity of PI3K and Akt, leading to phosphorylation and inactivation of GSK-3b. Ultimately, these processes result in the stabilization and nuclear translocation of b-catenin, thereby stimulating LEF and b-catenin–dependent gene expression and the aberrant growth of colon cancer cells.
  Evidence (PMID 23552696; Homo sapiens): Active AKT, a common mediator of cell survival signals induced by radiation through multiple intracellular signaling pathways,11, 12 suppresses apoptosis. AKT positively regulates cyclin D1 expression through inactivation of glycogen synthase kinase 3_ (GSK3_). The AKT-mediated phosphorylation of glycogen synthase kinase 3_ on serine9 decreases its kinase activity for Thr286 of cyclin D1, which inhibits the nuclear export and the cytoplasmic proteasomal degradation of cyclin D1
  Evidence (PMID 9373175; Homo sapiens, HEK-293 cell): Evidence that the inhibition of glycogen synthase kinase-3_ by IGF-1 is mediated by PDK1/PKB-induced phosphorylation of Ser-9

AKT (protein family) down-regulates GSK3B by phosphorylation.
  Evidence (PMID 28712664): AKT phosphorylates and inhibits GSK3 in addition to many other substrates including TSC2, FOXO proteins, TBC1D4.

AKT (protein family) down-regulates the activity of PPARGC1A by phosphorylation at Ser571 (RMRSRSRsFSRHRSC).
  Evidence (PMID 17554339; Homo sapiens, liver): Here we describe a mechanism by which insulin, through the intermediary protein kinase akt2/protein kinase b (pkb)-beta, elicits the phosphorylation and inhibition of the transcriptional coactivator peroxisome proliferator-activated receptor-coactivator 1alpha (pgc-1alpha), a global regulator of hepatic metabolism during fasting / phosphorylation of pgc-1alpha At ser570 Is required for akt to inhibit recruitment of pgc-1alpha To chromatin.

AKT (protein family) down-regulates the activity of TSC (complex) by phosphorylation.
  Evidence (PMID 19593385; Mus musculus, 3T3-L1 cell): In examining the requirements for different Akt-mediated phosphorylation sites on TSC2, we find that only TSC2 mutants lacking all five previously identified Akt sites fully block insulin-stimulated mTORC1 signaling in reconstituted Tsc2 null cells, and this mutant also inhibits adipogenesis

AKT (protein family) acts, with unknown effect, on MTOR by phosphorylation at Thr2446 (NKRSRTRtDSYSAGQ), Ser2448 (RSRTRTDsYSAGQSV).
  Evidence (PMID 10910062; Homo sapiens): AKT phosphorylated mTOR at two COOH-terminal sites (Thr2446 and Ser2448) in vitro, Ser2448 was the major phosphorylation site in insulin-stimulated or -activated AKT-expressing human embryonic kidney cells. These results demonstrate that mTOR is a direct target of the PI3K-AKT signaling pathway in mitogen-stimulated cells, and that the identified AKT phosphorylation sites are nested within a repressor domain that negatively regulates the catalytic activity of mTOR.

AKT (protein family) up-regulates MTOR (indirect).
  Evidence (PMID 12782654; Homo sapiens, muscle, skeletal muscle): It was shown recently that akt activates mtor through direct phosphorylation of tsc2 the serine/threonine kinase akt is an upstream positive regulator of the mammalian target of rapamycin (mtor). However, the mechanism by which akt activates mtor is not fully understood. The known pathway by which akt activates mtor is via direct phosphorylation and tuberous sclerosis complex 2 (tsc2), which is a negative regulator of mtor.

AKT (protein family) down-regulates the activity of AKT1S1 by phosphorylation at Thr246 (LPRPRLNtSDFQKLK).
  Evidence (PMID 12524439; Homo sapiens, HEK-293 cell): Treatment of these cells with 4-hydroxytamoxifen stimulated the phosphorylation of wt PRAS40 but not the mutant PRAS40 in which Thr-246 was mutated. These results demonstrate that activation of Akt alone is sufficient to induce phosphorylation of PRAS40

PDPK1 (3-phosphoinositide-dependent protein kinase 1) up-regulates the activity of AKT (protein family) by phosphorylation at Thr308 (KDGATMKtFCGTPEY).
  Evidence (PMID 15718470; Homo sapiens): Akt/PKB activation requires the phosphorylation of Thr308 in the activation loop by the phosphoinositide-dependent kinase 1 (PDK1) and Ser473 within the carboxyl-terminal hydrophobic motif by an unknown kinase.
  Evidence (PMID 15743829; Homo sapiens): 3-phosphoinositide-dependent kinase 1 (PDK1) phosphorylates the activation loop of a number of protein serine/threonine kinases of the AGC kinase superfamily, including protein kinase B (PKB; also called Akt),
  Evidence (PMID 10226025; Rattus norvegicus, brain): Protein kinase B (PKB) is activated by phosphorylation of Thr308 and of Ser473. Thr308 is phosphorylated by the 3-phosphoinositide-dependent protein kinase-1 (PDK1) but the identity of the kinase that phosphorylates Ser473 (provisionally termed PDK2) is unknown.
  Evidence (PMID 9512493; Homo sapiens, muscle, skeletal muscle, myotube): The activation of PKBbeta and PKBamma by PDK11 was accompanied by the phosphorylation of the residues equivalent to Thr308 in PKBalpha, namely Thr309 (PKBbeta) and Thr305 (PKBgamma)
  Evidence (PMID 12808134; Mus musculus): Akt1 and akt2 are phosphorylated and activated by the protein kinase pdk1 at thr-308 or thr-309, respectively, in the activation t-loop, and further activation occurs through phosphorylation at ser-473 or ser-474, respectively. In this paper, we demonstrate that this is indeed the case, and report the purification and initial characterization of a 3 phosphoinositide-dependent protein kinase, pdk1, which activates pkb by phosphorylating it at thr308. Akt is directly phosphorylated and activated by pdk1. Akt/pkb activation requires the phosphorylation of thr308 in the activation loop by the phosphoinositide-dependent kinase 1 (pdk1).

PDPK1 up-regulates RPS6KB1 by phosphorylation at Thr412 (NQVFLGFtYVAPSVL), Thr252 (HDGTVTHtFCGTIEY).
  Evidence (PMID 9445476; Homo sapiens): A regulatory link between p70s6k and pkb was demonstrated, as pdk1 was found to selectively phosphorylate p70s6k at thr229. More importantly, pdk1 activated p70s6k in vitro and in vivo, whereas the catalytically inactive pdk1 blocked insulin-induced activation of p70s6k. one of the most studied signalling events controlled by ptdins(3,4,5)p3, comprises the activation of a group of agc family protein kinases, including isoforms of protein kinase b (pkb)/akt, p70 ribosomal s6 kinase (s6k), serum- and glucocorticoid-induced protein kinase (sgk) and protein kinase c (pkc), which play crucial roles in regulating physiological processes relevant to metabolism, growth, proliferation and survival. Here, we review recent biochemical, genetic and structural studies on the 3-phosphoinositide-dependent protein kinase-1 (pdk1), which phosphorylates and activates the agc kinase members regulated by pi 3-kinase. We also discuss whether inhibitors of pdk1 might have chemotherapeutic potential in the treatment of cancers in which the pdk1-regulated agc kinases are constitutively activated.
  Evidence (PMID 19864428; Homo sapiens): A regulatory link between p70s6k and pkb was demonstrated, as pdk1 was found to selectively phosphorylate p70s6k at thr229. More importantly, pdk1 activated p70s6k in vitro and in vivo, whereas the catalytically inactive pdk1 blocked insulin-induced activation of p70s6k. One of the most studied events controlled by ptdins(3,4,5)p3, comprises the activation of a of agc family protein kinases, including isoforms of protein kinase b (pkb)/akt, p70 ribosomal s6 kinase (s6k), serum- and glucocorticoid-induced protein kinase (sgk) and protein kinase c (pkc), which play crucial roles in regulating physiological processes relevant to metabolism, growth, proliferation and survival. Here, we review recent biochemical, genetic and structural studies on the 3-phosphoinositide-dependent protein kinase-1 (pdk1), which phosphorylates and activates the agc kinase members regulated by pi 3-kinase. We also discuss whether inhibitors of pdk1 might have chemotherapeutic potential in the treatment of cancers in which the pdk1-regulated agc kinases are constitutively activated. Phosphorylation and activation of p70s6k by pdk1.
  Evidence (PMID 9445476; Homo sapiens): A regulatory link between p70s6k and pkb was demonstrated, as pdk1 was found to selectively phosphorylate p70s6k at thr229. More importantly, pdk1 activated p70s6k in vitro and in vivo, whereas the catalytically inactive pdk1 blocked insulin-induced activation of p70s6k.

PDPK1 up-regulates AKT (protein family) by phosphorylation.
  Evidence (PMID 21798082; Homo sapiens): Positive feedback involves mtorc2, which phosphorylates akt at serine 473, a phosphorylation required for maximum activation of akt in addition to phosphorylation at threonine 308 by pdk1.

PDPK1 up-regulates the activity of RPS6KA1 by phosphorylation at Ser221 (DHEKKAYsFCGTVEY).
  Evidence (PMID 10480933; Chlorocebus aethiops, COS-7 cell): Full-length RSK1, RSK2, and RSK3 Are Activated when Coexpressed with PDK1 in COS7 Cells. Ser221 phosphorylation is increased 2–3-fold during ERK-mediated activation of RSK1 in COS1 cells

PDPK1 up-regulates the activity of RPS6KB1 by phosphorylation at Thr252 (HDGTVTHtFCGTIEY).
  Evidence (PMID 9445476; in vitro): The results presented here are consistent with PDK1 as the in vivo kinase responsible for mediating Thr252 phosphorylation in the catalytic domain of p70s6k.

PDPK1 destabilizes PDPK1 by phosphorylation at Ser241 (SKQARANsFVGTAQY).
  Evidence (PMID 12177059; in vitro): PDK1 kinase activity is negatively regulated by binding to 14-3-3 through the PDK1 autophosphorylation site Ser-241. PDK1 binds to 14-3-3 in vivo and in vitro through the residues surrounding the autophosphorylation site Ser-241 and that the association is achieved only when Ser-241 has been phosphorylated

PDPK1 up-regulates the activity of PDPK1 by phosphorylation at Ser241 (SKQARANsFVGTAQY).
  Evidence (PMID 11481331; Homo sapiens): In terms of the modulation of PDK1 activity by reversible phosphorylation, five pS sites have been identified on PDK1 in vivo, but only one of these sites, Ser-241 in the activation loop of PDK1, is essential for activity. It seems likely that PDK1 autophosphorylates itself on this residue.
  Evidence (PMID 10455013; Homo sapiens): Pdk1 is itself phosphorylated in vivo and whether phosphorylation plays a role in regulating its activity/ phosphorylation of ser-241 is essential for the activity of 3-phosphoinositide-dependent protein kinase-1

PDPK1 acts, with unknown effect, on PDPK1 by phosphorylation at Ser410 (GLPQRSGsNIEQYIH), Ser25 (VVLCSCPsPSMVRTQ), Ser396 (SSSSSSHsLSASDTG), Ser393 (MQVSSSSsSHSLSAS).
  Evidence (PMID 10455013; Homo sapiens): 3-phosphoinositide-dependent protein kinase-1 (pdk1) expressed in unstimulated 293 cells was phosphorylated at ser-25, ser-241, ser-393, ser-396 and ser-410 and the level of phosphorylation of each site was unaffected by stimulation with insulin-like growth factor-1. Mutation of ser-241 to ala abolished pdk1 activity, whereas mutation of the other phosphorylation sites individually to ala did not affect pdk1 activity

PIK3R1 (Phosphatidylinositol 3-kinase regulatory subunit alpha) up-regulates the activity of PIK3CA by binding.
  Evidence (PMID 14665640; Chlorocebus aethiops, COS cell): Signal transduction pathways triggered by Tie2 have been extensively examined. Tyr-1101of Tie2 directly associates in a phosphotyrosine (pTyr)-dependent manner with the p85 regulatory subunit of phosphatidylinositol (PI) 3-kinase, which in turn activate PI 3-kinase, leading to cell motility and survival

Genes: AKT1, AKT1S1, AKT2, AKT3, DEPTOR, EEF1A1, EIF4E, EIF4EBP1, GSK3B, INS, INSR, IRS1, LAMTOR1, LAMTOR2, LAMTOR3, LAMTOR4, LAMTOR5, MAPK1, MAPK3, MLST8, MTOR, PDPK1, PIK3CA, PIK3R1, PPARG, PPARGC1A, PRKAA1, PRKAA2, PRKAB1, PRKAB2, PRKAG1, PRKAG2, PRKAG3, PRR5, PTEN, RHEB, RICTOR, RPS6, RPS6KA1, RPS6KB1, RPTOR, RRAGA, RRAGC, SREBF1, TFEB, TSC1, TSC2, ULK1